cucurbitacin I
Mus musculus, Comparative Toxicogenomics Database, MeSH C038106

Cucurbitacin I results in decreased expression of mRNA:
- Cd36, Cebpa, Fabp4, Pparg (PMID 24316209)

Cucurbitacin I results in decreased expression of:
- Ccnd1 (PMID 24316209)

Cucurbitacin I results in increased expression of:
- Klf5 (PMID 24316209)

Cucurbitacin I results in decreased activity of protein:
- Stat3 (PMID 24316209)

Interactions in context:
- cucurbitacin I inhibits the reaction [IL21 protein promotes the reaction [Tetrachlorodibenzodioxin results in increased expression of IL22 mRNA]] (PMID 35295139)
- STAT3 protein affects the susceptibility to cucurbitacin I (PMID 24316209)
- [WP1066 results in decreased activity of STAT3 protein] which results in decreased susceptibility to cucurbitacin I (PMID 24316209)

Effects on cell and tissue processes:
- cucurbitacin I results in decreased cell population proliferation, in Colon, Cell Line, Tumor (PMID 24858077)
- cucurbitacin I affects lipid metabolic process, in 3T3-L1 Cells (PMID 24316209)
- cucurbitacin I affects lipid metabolic process, in Embryonic Structures, Fibroblasts, Cell Line, Tumor (PMID 24316209)
- STAT3 protein affects the reaction [cucurbitacin I affects lipid metabolic process], in 3T3-L1 Cells (PMID 24316209)
- [WP1066 results in decreased activity of STAT3 protein] inhibits the reaction [cucurbitacin I affects lipid metabolic process], in Embryonic Structures, Fibroblasts, Cell Line, Tumor (PMID 24316209)
- cucurbitacin I affects negative regulation of fat cell differentiation, in 3T3-L1 Cells (PMID 24316209)
- cucurbitacin I affects negative regulation of fat cell differentiation, in Embryonic Structures, Fibroblasts, Cell Line, Tumor (PMID 24316209)
- STAT3 protein affects the reaction [cucurbitacin I affects negative regulation of fat cell differentiation], in 3T3-L1 Cells (PMID 24316209)
- [WP1066 results in decreased activity of STAT3 protein] inhibits the reaction [cucurbitacin I affects negative regulation of fat cell differentiation], in Embryonic Structures, Fibroblasts, Cell Line, Tumor (PMID 24316209)
- cucurbitacin I affects negative regulation of receptor signaling pathway via JAK-STAT, in 3T3-L1 Cells (PMID 24316209)
